AS 19 compound
Rattus norvegicus, Comparative Toxicogenomics Database, MeSH C505862

Interactions in context:
- AS 19 compound binds to and results in increased activity of HTR7 protein (PMID 15936093)
